Role of glycoprotein 130 (gp130) downstream signalling in the heart
Role of gp130-mediated signalling pathways in the heart and its impact on potential therapeutic aspects. P Fischer, et al. Br J Pharmacol. 2008 Mar;153(Suppl 1):S414-S427. PMC2268054, F1

Role of glycoprotein 130 (gp130) downstream signalling in the heart. Scheme of gp130 receptor activation showing interleukin-6 (IL-6) type cytokines binding to their transmembrane receptor α-subunits, which induces homodimerization of the gp130 receptor β-subunits or heterodimerization of gp130 with either one of the structurally and functionally similar leukaemia inhibitory factor (LIF) receptor and oncostatin M (OSM) receptor β-subunits. Following dimerization of the gp130 receptor complex, Janus kinase-1/2 (JAK1/2) constitutively connected to the intracytoplasmatic membrane proximal regions of the receptor subunits are catalytically activated and themselves transphosphorylate tyrosine residues in the gp130 receptor intracellular domain. Subsequently, two major intracellular signalling cascades are triggered, the signal transducer and activator of transcription (STAT)-1/3 pathway and the SH2 domain-containing cytoplasmic protein tyrosine phosphatase (SHP2)/MEK/extracellular signal-regulated kinase (ERK) pathway. Via the formation of complexes with growth factor receptor binding protein-2 (Grb2)-associated binding protein-1/2 (Gab1/2) and phosphatidylinositol-3-kinase (PI3K), SHP2 activation furthermore initiates the Akt pathway and additionally enhances MEK/ERK signalling. Activation of gp130-mediated signalling plays essential roles in stem cells and cardiomyogenesis. In the adult heart, it is involved in numerous physiological and pathophysiological processes. MEK, mitogen-activated protein kinase (MAPK)/ERK kinase.

Text mining of the figure suggests these Homo sapiens genes: OSM, IL11, LIF, JAK1, GAB1, GRB2, STAT1, STAT3
